MNXR175690: R204-RXN.c

Reaction: 2 nitrite + 2-nitroglycerol + NADP(+) + 1-mononitroglycerol = 2 1,2-dinitroglycerol + NADPH
Not balanced or not checked.
Compounds:
- nitrite (MNXM107; chebi:16301), NO2, charge -1, SMILES O=N[O-]
- 2-nitroglycerol (MNXM35316; chebi:19720), C3H7NO5, charge 0, SMILES O=[N+]([O-])OC(CO)CO
- NADP(+) (MNXM5; chebi:58349), C21H25N7O17P3, charge -3, SMILES NC(=O)C1=CC=C[N+]([C@@H]2O[C@H](COP(=O)([O-])OP(=O)([O-])OC[C@H]3O[C@@H](N4C=NC5=C4N=CN=C5N)[C@H](OP(=O)([O-])[O-])[C@@H]3O)[C@@H](O)[C@H]2O)=C1
- 1-mononitroglycerol (MNXM734197; metacycM:CPD-147), C3H7NO5, charge 0, SMILES O=[N+]([O-])OC[C@@H](O)CO
- 1,2-dinitroglycerol (MNXM731730; metacycM:CPD-144), C3H6N2O7, charge 0, SMILES O=[N+]([O-])OC[C@H](CO)O[N+](=O)[O-]
- NADPH (MNXM738702; chebi:57783), C21H26N7O17P3, charge -4, SMILES NC(=O)C1=CN([C@@H]2O[C@H](COP(=O)([O-])OP(=O)([O-])OC[C@H]3O[C@@H](N4C=NC5=C4N=CN=C5N)[C@H](OP(=O)([O-])[O-])[C@@H]3O)[C@@H](O)[C@H]2O)C=CC1
EC numbers: 1.7.3.-

The same reaction in each source database:
- ModelSEED rxn20681 (R204-RXN.c): NADPH + 3 H+ + 2 1,2,3-propanetriol 1,2-dinitrate = NADP + 2 Nitrite + 2-mononitroglycerol + 1-mononitroglycerin
